MNXR191185: 3-phospho-D-glycerate carboxy-lyase (dimerizing; D-ribulose-1,5-bisphosphate-forming)

Reaction: D-ribulose 1,5-bisphosphate + CO2 + H2O = 2 H(+) + 2 (2R)-3-phosphoglycerate
Mass and charge balanced.
EC numbers: 4.1.1.39 (ribulose-bisphosphate carboxylase)

The same reaction in each source database:
- KEGG R00024 (3-phospho-D-glycerate carboxy-lyase (dimerizing; D-ribulose-1,5-bisphosphate-forming)): D-Ribulose 1,5-bisphosphate + CO2 + H2O <=> 2 3-Phospho-D-glycerate
- MetaCyc RIBULOSE-BISPHOSPHATE-CARBOXYLASE-RXN: 2 3-phospho-D-glycerate + 2 H+ <= D-ribulose-1,5-bisphosphate + CO2 + H2O
- Rhea 23124: 2 (2R)-3-phosphoglycerate + 2 H(+) = D-ribulose 1,5-bisphosphate + CO2 + H2O
- SABIO-RK 9130: H2O + CO2 + D-Ribulose 1,5-bisphosphate = 2 3-Phospho-D-glycerate
- ModelSEED rxn00018 (3-phospho-D-glycerate carboxy-lyase (dimerizing; D-ribulose-1,5-bisphosphate-forming); 3-phospho-D-glycerate carboxy-lyase (dimerizing; 3-phospho-D-glycerate carboxy-lyase (dimerizing); 3-phospho-D-glycerate carboxy-lyase (dimerizing, D-ribulose-1,5-bisphosphate-forming); D-Ribulose 1,5-bisphosphate carboxy-lyase (dimerizing); D-ribulose 1,5-diphosphate carboxylase; D-ribulose-1,5-bisphosphate carboxylase; D-ribulose-1,5-bisphosphate-forming); R00024; RuBP carboxylase; carboxydismutase; diphosphoribulose carboxylase; ribulose 1,5-bisphosphate carboxylase; ribulose 1,5-bisphosphate carboxylase/oxygenase; ribulose 1,5-diphosphate carboxylase; ribulose 1,5-diphosphate carboxylase/oxygenase; ribulose bisphosphate carboxylase/oxygenase; ribulose diphosphate carboxylase; ribulose diphosphate carboxylase/oxygenase; ribulose-bisphosphate carboxylase; rubisco): H2O + CO2 + D-Ribulose 1,5-bisphosphate = 2 H+ + 2 3-Phosphoglycerate
- ModelSEED rxn20788 (ribulose diphosphate carboxylase/oxygenase; 3-phospho-D-glycerate carboxy-lyase (dimerizing; 3-phospho-D-glycerate carboxy-lyase (dimerizing); 3-phospho-D-glycerate carboxy-lyase (dimerizing, D-ribulose-1,5-bisphosphate-forming); D-Ribulose 1,5-bisphosphate carboxy-lyase (dimerizing); D-ribulose 1,5-diphosphate carboxylase; D-ribulose-1,5-bisphosphate carboxylase; D-ribulose-1,5-bisphosphate-forming); RIBULOSE-BISPHOSPHATE-CARBOXYLASE-RXN.d; RuBP carboxylase; carboxydismutase; diphosphoribulose carboxylase; ribulose 1,5-bisphosphate carboxylase; ribulose 1,5-bisphosphate carboxylase/oxygenase; ribulose 1,5-diphosphate carboxylase; ribulose 1,5-diphosphate carboxylase/oxygenase; ribulose bisphosphate carboxylase/oxygenase; ribulose diphosphate carboxylase; ribulose-bisphosphate carboxylase; rubisco): 2 H+ + 2 3-Phosphoglycerate = H2O + CO2 + D-Ribulose 1,5-bisphosphate
- ModelSEED rxn38286 (RIBULOSE-BISPHOSPHATE-CARBOXYLASE-RXN.n; 3-phospho-D-glycerate carboxy-lyase (dimerizing; 3-phospho-D-glycerate carboxy-lyase (dimerizing); 3-phospho-D-glycerate carboxy-lyase (dimerizing, D-ribulose-1,5-bisphosphate-forming); D-Ribulose 1,5-bisphosphate carboxy-lyase (dimerizing); D-ribulose 1,5-diphosphate carboxylase; D-ribulose-1,5-bisphosphate carboxylase; D-ribulose-1,5-bisphosphate-forming); RuBP carboxylase; carboxydismutase; diphosphoribulose carboxylase; ribulose 1,5-bisphosphate carboxylase; ribulose 1,5-bisphosphate carboxylase/oxygenase; ribulose 1,5-diphosphate carboxylase; ribulose 1,5-diphosphate carboxylase/oxygenase; ribulose bisphosphate carboxylase/oxygenase; ribulose diphosphate carboxylase; ribulose diphosphate carboxylase/oxygenase; ribulose-bisphosphate carboxylase; rubisco): H2O + CO2 + D-Ribulose 1,5-bisphosphate = 2 H+ + 2 3-Phosphoglycerate
